L-malate degradation II

Organism: Synechococcus elongatus PCC 7942
Source: SynelCyc 26.5

Reaction steps:
1. NAD+ + (S)-malate => NADH + CO2 + pyruvate (EC 1.1.1.38, 1.1.1.39; 1.1.1.39-RXN)
   enzyme: Malate dehydrogenase (oxaloacetate decarboxylating), encoded by maeA (SYNPCC7942_1297)

Genes (1): maeA

Identifier: PWY-7686
Synonyms: (S)--malate degradation I
Pathway class: (S)-Malate Degradation
Linked pathways: pyruvate -> pyruvate decarboxylation to acetyl CoA
